L-leucine biosynthesis in Saccharopolyspora erythraea (strain ATCC 11635 / DSM 40517 / JCM 4748 / NBRC 13426 / NCIMB 8594 / NRRL 2338)

Class: Amino-acid biosynthesis

Sub-pathway: L-leucine from 3-methyl-2-oxobutanoate
Step 2 of 4: 3-isopropylmalate dehydratase large subunit, gene leuC (SACE_6144), UniProt A4FMP2, EC 4.2.1.33
  (2R,3S)-3-isopropylmalate = (2S)-2-isopropylmalate [RHEA:32287]
  Cofactors: [4Fe-4S] cluster
  Evidence for the pathway: by sequence model
Step 2 of 4: 3-isopropylmalate dehydratase small subunit, gene leuD (SACE_6143), UniProt A4FMP1, EC 4.2.1.33
  (2R,3S)-3-isopropylmalate = (2S)-2-isopropylmalate [RHEA:32287]
  Function: Catalyzes the isomerization between 2-isopropylmalate and 3-isopropylmalate, via the formation of 2-isopropylmaleate.
  Evidence for the pathway: by sequence model
Step 3 of 4: 3-isopropylmalate dehydrogenase, gene leuB (SACE_6154), UniProt A4FMQ2, EC 1.1.1.85
  (2R,3S)-3-isopropylmalate + NAD(+) = 4-methyl-2-oxopentanoate + CO2 + NADH [RHEA:32271]
  Cofactors: Mg(2+), Mn(2+)
  Location: Cytoplasm
  Evidence for the pathway: by sequence model
